References for The Niacin/Nicotinamide Transporter (NNT) Family (TC 9.A.23)

Rodionov, D.A., P. Hebbeln, A. Eudes, J. ter Beek, I.A. Rodionova, G.B. Erkens, D.J. Slotboom, M.S. Gelfand, A.L. Osterman, A.D. Hanson, and T. Eitinger. (2009). A novel class of modular transporters for vitamins in prokaryotes. J. Bacteriol. 191: 42-51.